Pathway: L-valine biosynthesis
Organism: Corynebacterium glutamicum (strain ATCC 13032 / DSM 20300 / JCM 1318 / BCRC 11384 / CCUG 27702 / LMG 3730 / NBRC 12168 / NCIMB 10025 / NRRL B-2784 / 534)

Class: Amino-acid biosynthesis

Sub-pathway: L-valine from pyruvate
Step 1 of 4: Acetolactate synthase large subunit, gene ilvB (Cgl1271), UniProt P42463, EC 2.2.1.6
  2 pyruvate + H(+) = (2S)-2-acetolactate + CO2 [RHEA:25249]
  Cofactors: Mg(2+), thiamine diphosphate
Step 2 of 4: Ketol-acid reductoisomerase (NADP(+)), gene ilvC (Cgl1273), UniProt Q57179, EC 1.1.1.86
  (2R)-2,3-dihydroxy-3-methylbutanoate + NADP(+) = (2S)-2-acetolactate + NADPH + H(+) [RHEA:22068]
  (2R,3R)-2,3-dihydroxy-3-methylpentanoate + NADP(+) = (S)-2-ethyl-2-hydroxy-3-oxobutanoate + NADPH + H(+) [RHEA:13493]
  Cofactors: Mg(2+)
  Evidence for the pathway: by sequence model
Step 3 of 4: Dihydroxy-acid dehydratase, gene ilvD (Cgl1268), UniProt Q8NQZ9, EC 4.2.1.9
  (2R)-2,3-dihydroxy-3-methylbutanoate => 3-methyl-2-oxobutanoate + H2O [RHEA:24809]
  (2R,3R)-2,3-dihydroxy-3-methylpentanoate => (S)-3-methyl-2-oxopentanoate + H2O [RHEA:27694]
  Cofactors: [2Fe-2S] cluster, Mg(2+)
  Function: Functions in the biosynthesis of branched-chain amino acids. Catalyzes the dehydration of (2R,3R)-2,3-dihydroxy-3-methylpentanoate (2,3-dihydroxy-3-methylvalerate) into 2-oxo-3-methylpentanoate (2-oxo-3-methylvalerate) and of (2R)-2,3-dihydroxy-3-methylbutanoate (2,3-dihydroxyisovalerate) into 2-oxo-3-methylbutanoate (2-oxoisovalerate), the penultimate precursor to L-isoleucine and L-valine, respectively.
  Evidence for the pathway: by sequence model
